Text mining of the figure suggests these Homo sapiens genes: IFNK, IFNA13, IFNA14, IFNA16, TGFB1, IFNA2, IFNA1, TGFB3, IFNB1, IFNW1, IFNA4, IFNA21, IFNA10, MAPK7, IFNA6, TGFB2, IFNA8, IFNA5, IFNA17, IFNA7

Caption: Interferogenic, profibrotic and inflammatory genes and their impact on the phenotype of fibroblast toward fibrosis pathways of autoimmune CHB. Upstream pathological events result in the release of IFNs, fibrotic, and inflammatory mediators by human macrophages treated with immune complexes of Ro60-hY3 and anti-Ro60. The highly reactive fibroblast transcriptome reflects an hY3 macrophage supernatant-enriched environment. For IFNs and inflammatory mediators in addition to well-documented antiviral and pro-inflammatory actions, it has been shown that type I IFN and inflammatory C3A promotes the expression of key component-controlling metabolic gene expression, which, when upregulated, may contribute to the cellular metabolism that is needed to support fibrosis. While “canonical pathways” represent common properties related to the SMAD3 pathway, noncanonical pathways, such as MAPKs, inclusive of MEK5/ERK5, are those that deviated from the canonical paradigm. In our model, for the association of phenotype and fibroblasts treated with hY3 macrophage supernatants, transforming growth factor (TGF)-β signaling by noncanonical is supportive. Specific inhibition of ERK5 with the small molecule BIX-02189 may forestall fibrosis.
Paper: Cardiac fibroblast transcriptome analyses support a role for interferogenic, profibrotic, and inflammatory genes in anti-SSA/Ro-associated congenital heart block. Robert M. Clancy, et al. Am J Physiol Heart Circ Physiol. 2017 Sep 1;313(3):H631-H640. PMC5625175, Fig. 7
Pathway figure: Interferogenic, profibrotic and inflammatory genes and their impact on the phenotype of fibroblast toward fibrosis pathways of autoimmune CHB
